((3-methoxythiophen-2-yl)methyl)((2-(9-(pyridin-2-yl)-6-oxaspiro(4.5)decan-9-yl)ethyl))amine
Canis lupus familiaris, Comparative Toxicogenomics Database, MeSH C586842

Effects on cell and tissue processes:
- [OPRM1 protein co-treated with ((3-methoxythiophen-2-yl)methyl)((2-(9-(pyridin-2-yl)-6-oxaspiro(4.5)decan-9-yl)ethyl))amine] results in increased cAMP biosynthetic process (PMID 23300227)
